References for The Na+/H+ Antiporter-E (NhaE) Family (TC 2.A.111)

Lolkema, J.S. and D.J. Slotboom. (2003). Classification of 29 families of secondary transport proteins into a single structural class using hydropathy profile analysis. J. Mol. Biol. 327: 901-909.
Melo, A.M., S.A. Lobo, F.L. Sousa, A.S. Fernandes, M.M. Pereira, G.O. Hreggvidsson, J.K. Kristjansson, L.M. Saraiva, and M. Teixeira. (2005). A nhaD Na+/H+ antiporter and a pcd homologues are among the Rhodothermus marinus complex I genes. Biochim. Biophys. Acta. 1709: 95-103.
Prakash, S., G. Cooper, S. Singhi, and M.H. Saier, Jr. (2003). The ion transporter superfamily. Biochim. Biophys. Acta. 1618: 79-92.
Rabus, R., D.L. Jack, D.J. Kelly, and M.H. Saier, Jr. (1999). TRAP transporters: an ancient family of extracytoplasmic solute-receptor-dependent secondary active transporters. Microbiology 145(Pt12): 3431-3445.
Sousa, P.M., M.A. Videira, T. Vorburger, S.T. Silva, J.W. Moir, J. Steuber, and A.M. Melo. (2013). The novel NhaE-type Na+/H (+) antiporter of the pathogenic bacterium Neisseria meningitidis. Arch. Microbiol. 195: 211-217.